Reaction: H2O + Laminaripentaose <-> beta-D-Glucose + Laminaritetraose (SABIO-RK)

Candida albicans: glucan 1,3-beta-glucosidase (EC 3.2.1.58), XOG1 (P29717). Source: Hydrolase and transferase activities of the beta-1,3-exoglucanase of Candida albicans (PMID 10469155).
  Laminaripentaose + H2O => Laminaritetraose + beta-D-Glucose; rate law Michaelis-Menten; pH 5.6, 30 °C; kcat/Km(Laminaripentaose) 3.65e+04 M^-1 s^-1, concentration(Laminaripentaose) 0.0002 to 0.008 M, Km(Laminaripentaose) 0.0026 M, kcat 95 s^-1